# SOAT1
Organism: Homo sapiens

Complexes listed under this subunit:
- SOAT1 x2 [PDB; PDB:6l48, PDB:6p2p, PDB:6l47, PDB:6p2j, PDB:6vum]